# IGG-FCGR-RAC signaling pathway
KEGG network element N01090, Homo sapiens
Type: Reference

## Definition
IGG -> FCGR -> CRK -> DOCK1 -> RAC

## Steps
1) IGG (IGH) activates FCGR (FCGR1A, FCGR2A, FCGR3A, FCGR3B).
2) FCGR activates CRK.
3) CRK activates DOCK1.
4) DOCK1 activates RAC (RAC1, RAC2, RAC3).

## Genes
  IGH; immunoglobulin heavy variable 4-38-2-like (GeneID 102723407)
  FCGR1A; Fc fragment of IgG receptor Ia (GeneID 2209)
  FCGR2A; Fc fragment of IgG receptor IIa (GeneID 2212)
  FCGR3A; Fc fragment of IgG receptor IIIa (GeneID 2214)
  FCGR3B; Fc fragment of IgG receptor IIIb (GeneID 2215)
  CRK; CRK proto-oncogene, adaptor protein (GeneID 1398)
  DOCK1; dedicator of cytokinesis 1 (GeneID 1793)
  RAC1; Rac family small GTPase 1 (GeneID 5879)
  RAC2; Rac family small GTPase 2 (GeneID 5880)
  RAC3; Rac family small GTPase 3 (GeneID 5881)

## Network maps
  Pathogenic Escherichia coli (nt06180)
  Yersinia (nt06183)

## Pathways
  Fc gamma R-mediated phagocytosis (hsa04666)

## References
  May RC and Machesky LM. Phagocytosis and the actin cytoskeleton. J Cell Sci 114:1061-77 (2001)
  Lee WL et al. Role of CrkII in Fcgamma receptor-mediated phagocytosis. J Biol Chem 282:11135-43 (2007) doi:10.1074/jbc.M700823200
